Biosynthesis of A50926 A, A50926 B in Nonomuraea coxensis DSM 45129

Organism: Nonomuraea coxensis DSM 45129 (NCBI taxon 1122611)
Biosynthetic class: NRPS, Type I
Locus: CP068985.1, positions 2825582-2894646. Evidence linking the locus to the compound: Gene expression correlated with compound production
Annotation: completeness unknown, quality questionable.

Compounds
A50926 A: SMILES CN[C@@H]1C2=CC(OC3=CC([C@H]4C(N[C@@H]5C6=CC(OC7=CC=C(C=C7)C[C@@H](NC1=O)C(N4)=O)=C(O[C@H]8[C@H](NC(CCCCCCCCCC)=O)[C@@H](O)[C@H](O)[C@@H](CO)O8)C(OC9=C(Cl)C=C(C(O)C%10C(N[C@H](C(O)=O)C%11=C(C(O[C@@H]%12[C@@H](O)[C@@H](O)[C@H](O)[C@@H](CO)O%12)=CC(O)=C%11)C%13=CC([C@@H](NC5=O)C(N%10)=O)=CC=C%13)=O)C=C9)=C6)=O)=C(Cl)C(O)=C3)=C(O)C=C2
A50926 B: SMILES CN[C@@H]1C2=CC(OC3=CC([C@H]4C(N[C@@H]5C6=CC(OC7=CC=C(C=C7)C[C@@H](NC1=O)C(N4)=O)=C(O[C@H]8[C@H](NC(CCCCCCCCCCC)=O)[C@@H](O)[C@H](O)[C@@H](CO)O8)C(OC9=C(Cl)C=C(C(O)C%10C(N[C@H](C(O)=O)C%11=C(C(O[C@@H]%12[C@@H](O)[C@@H](O)[C@H](O)[C@@H](CO)O%12)=CC(O)=C%11)C%13=CC([C@@H](NC5=O)C(N%10)=O)=CC=C%13)=O)C=C9)=C6)=O)=C(Cl)C(O)=C3)=C(O)C=C2

Genes, in cluster order
noc1 (Nocox_13260, QYC40269.1; 382 aa, - strand): Hydroxymandelate oxidase Hmo. EC 1.1.2.3
noc2 (Nocox_13265, QYC40270.1; 356 aa, - strand): 4-hydroxymandelate synthase HmaS. EC 1.13.11.-
noc3 (Nocox_13270, QYC40271.1; 428 aa, - strand): Hydroxyphenylglycine aminotransferase HpgT. predicted role: biosynthetic, additional; domain order Aminotran_1_2; EC 2.6.1.-
noc4 (Nocox_13275, QYC40272.1; 428 aa, - strand): High-affinity Na(+)/H(+) antiporter. predicted role: transport
noc5 (Nocox_13280, QYC40273.1; 273 aa, - strand): Enoyl-CoA dehydratase DpgD. predicted role: biosynthetic, additional; domain order ECH; EC 4.2.1.-
noc6 (Nocox_13285, QYC40274.1; 434 aa, - strand): Dihydroxyphenylacetyl-CoA dioxygenase DpgC. predicted role: biosynthetic, additional; domain order ECH; EC 4.2.1.-
noc7 (Nocox_13290, QYC40275.1; 222 aa, - strand): enoyl-CoA hydratase DpgB. domain order ECH
noc8 (Nocox_13295, QYC40276.1; 370 aa, - strand): Type III polyketide syntase DpgA. predicted role: biosynthetic; domains Chal_sti_synt_N, Chal_sti_synt_C; EC 2.3.1.-
noc9 (Nocox_13300, QYC40277.1; 168 aa, - strand): 4-hydroxybutyrate-CoA thioesterase
noc10 (Nocox_13305, QYC40278.1; 529 aa, - strand): beta-hydroxylase
noc11 (Nocox_13310, QYC40279.1; 275 aa, - strand): Methyltransferase. predicted role: biosynthetic, additional; EC 2.1.1.-
noc12 (Nocox_13315, QYC40280.1; 797 aa, - strand): ABC transporter, ATP-binding/permease protein. predicted role: transport; EC 3.6.3.-
noc13 (Nocox_13320, QYC40281.1; 232 aa, - strand): ABC transporter, ATP-binding protein. predicted role: transport
noc14 (Nocox_13325, QYC40282.1; 535 aa, - strand): Mannosyltransferase
noc15 (Nocox_13330, QYC40283.1; 270 aa, - strand): Deacetylase. predicted role: biosynthetic, additional; domains PIG-L; EC 3.5.1.-
noc16 (Nocox_13335, QYC40284.1; 415 aa, - strand): Sensor protein precursor. predicted role: regulatory; EC 2.7.13.3
noc17 (Nocox_13340, QYC40285.1; 715 aa, - strand): Acyltransferase. predicted role: biosynthetic, additional
noc18 (Nocox_13345, QYC40286.1; 648 aa, + strand): Multidrug export ATP-binding/permease protein. predicted role: transport; EC 3.6.3.-
nocA (Nocox_13350, QYC40287.1; 2093 aa, + strand): A50926 NRPS, modules 1-2. predicted role: biosynthetic; domain order AMP-binding - PCP - Cglyc - AMP-binding - PCP - Epimerization - TIGR01720; EC 2.3.1.-
nocB (Nocox_13355, QYC40288.1; 1063 aa, + strand): A50926 NRPS, module 3. predicted role: biosynthetic; domain order NRPS-COM_Nterm - Cglyc - AMP-binding - PCP
nocC (Nocox_13360, QYC40289.1; 4081 aa, + strand): A50926 NRPS, modules 4-5-6. predicted role: biosynthetic; domain order NRPS-COM_Nterm - Cglyc - AMP-binding - PCP - Epimerization - TIGR01720 - Cglyc - AMP-binding - PCP - Epimerization - TIGR01720 - Cglyc - AMP-binding - PCP
nocD (Nocox_13365, QYC40290.1; 1870 aa, + strand): A50926 NRPS, module 7. predicted role: biosynthetic; domain order NRPS-COM_Nterm - Cglyc - AMP-binding - PCP - X - Thioesterase
noc19 (Nocox_13370, QYC40291.1; 69 aa, + strand): MbtH-like protein. predicted role: biosynthetic, additional
noc20 (Nocox_13375, QYC40292.1; 393 aa, + strand): Crosslinking oxygenase OxyA. predicted role: biosynthetic, additional; domains p450; EC 1.14.-.-
noc21 (Nocox_13380, QYC40293.1; 384 aa, + strand): Crosslinking oxygenase OxyC. predicted role: biosynthetic, additional; domains p450; EC 1.14.-.-
noc22 (Nocox_13385, QYC40294.1; 398 aa, + strand): Crosslinking oxygenase OxyB. predicted role: biosynthetic, additional; domains p450; EC 1.14.-.-
noc23 (Nocox_13390, QYC40295.1; 407 aa, + strand): Croslinking oxygenase OxyE. predicted role: biosynthetic, additional; domains p450; EC 1.14.-.-
noc24 (Nocox_13395, QYC40296.1; 490 aa, + strand): Halogenase. predicted role: biosynthetic, additional; domains Trp_halogenase; EC 1.-.-.-
noc25 (Nocox_13400, QYC40297.1; 404 aa, + strand): Glycosyltransferase GtfB. predicted role: biosynthetic, additional; domains Glyco_transf_28
noc26 (Nocox_13405, QYC40298.1; 319 aa, + strand): Acetyltransferase
noc27 (Nocox_13410, QYC40299.1; 209 aa, - strand): VanY-carboxypeptidase
noc28 (Nocox_13415, QYC40300.1; 217 aa, - strand): Response regulator. predicted role: regulatory
noc29 (Nocox_13420, QYC40301.1; 363 aa, - strand): prephenate dehydrogenase Pdh
noc30 (Nocox_13425, QYC40302.1; 254 aa, + strand): Transposase DDE domain protein
nocRII (Nocox_13430, QYC40303.1; 321 aa, + strand): StrR-like transcriptional regulator NocRII
nocRI (Nocox_13435, QYC40304.1; 861 aa, + strand): LuxR-like transcriptional regulator NocRI. predicted role: regulatory

Assembly line
Modules named Unk have no recorded position, so they may be out of order or listed twice.
Module Unk01 on nocA (NRPS type1): adenylation selecting 4-hydroxyphenylglycine [Structure-based inference [PMID 33913701]]
Module Unk02 on nocA (NRPS type1): adenylation selecting tyrosine [Structure-based inference [PMID 33913701]]
Module Unk03 on nocB (NRPS type1): adenylation selecting 3,5-dihydroxyphenylglycine [Structure-based inference [PMID 33913701]]
Module Unk04 on nocC (NRPS type1): adenylation selecting 4-hydroxyphenylglycine [Structure-based inference [PMID 33913701]]
Module Unk05 on nocC (NRPS type1): adenylation selecting 4-hydroxyphenylglycine [Structure-based inference [PMID 33913701]]
Module Unk06 on nocC (NRPS type1): adenylation selecting tyrosine [Structure-based inference; Homology]
Module Unk07 on nocD (NRPS type1): adenylation selecting 3,5-dihydroxyphenylglycine [Structure-based inference [PMID 33913701]]

References: PMID 33913701, doi:10.1021/acschembio.1c00170